Compound: Abacavir
KEGG compound C07624

Properties:
Formula: C14H18N6O
Exact mass: 286.1542
Mol weight: 286.33

Comment:
Same as: D07057

Cross-references:
CAS: 136470-78-5
PubChem: 9826
ChEBI: 421707
PDB-CCD: 1KX[PDBj]
NIKKAJI: J825.172J
